Reaction: NADH + cis-octadec-9-enal = cis-octadec-9-enol + NAD(+)
Not balanced or not checked.
Compounds:
- NADH (MNXM10; chebi:57945), C21H27N7O14P2, charge -2, SMILES NC(=O)C1=CN([C@@H]2O[C@H](COP(=O)([O-])OP(=O)([O-])OC[C@H]3O[C@@H](N4C=NC5=C4N=CN=C5N)[C@H](O)[C@@H]3O)[C@@H](O)[C@H]2O)C=CC1
- cis-octadec-9-enal (MNXM11114; seedM:cpd16637)
- cis-octadec-9-enol (MNXM11115; seedM:cpd16639)
- NAD(+) (MNXM8; chebi:57540), C21H26N7O14P2, charge -1, SMILES NC(=O)C1=CC=C[N+]([C@@H]2O[C@H](COP(=O)([O-])OP(=O)([O-])OC[C@H]3O[C@@H](N4C=NC5=C4N=CN=C5N)[C@H](O)[C@@H]3O)[C@@H](O)[C@H]2O)=C1

The same reaction in each source database:
- ModelSEED: NADH + cis-octadec-9-enal = NAD + cis-octadec-9-enol

Names: long chain aldehyde reductase (c18:1(c9)); C18:1(C9)-ALDEHYDE-REDUCTASE-RXN

Source identifiers: ModelSEED rxn12355
MetaNetX MNXR136929
